A human disease entry

Name of this disease: Mesial temporal lobe epilepsy with hippocampal sclerosis
KEGG disease H01826
Category: Nervous system disease

Mesial temporal lobe epilepsy with hippocampal sclerosis (MTLE-HS) is a group of chronic disorders characterized by prominent neuronal loss and gliosis in the hippocampus and amygdala. MTLE-HS is restricted to patients in whom hippocampal atrophy and/or abnormal signal intensity on MRI, anterior temporal interictal epileptiform discharges, and additional evidence of temporal dysfunction on functional images and neuro-psychological assessment are demonstrated. Patients with MTLE-HS often have a history of early risk factors such as febrile seizures, status epilepticus (SE) or infection. A seizure-free period may ensue before uncontrolled partial seizures begin. Epileptic focus is located deeply in the mesial temporal region including mainly hippocampus, parahippocampal gyrus and amygdala. The anatomopathological hallmark is sclerosis of the hippocampus. Since most of the cases are drug resistant, epilepsy surgery is the current gold standard therapy option for cessation of seizures. Familial forms of MTLE-HS have been recognized, but no causal gene has been identified so far.

Classification:
- Human diseases in ICD-11 classification > 08 Diseases of the nervous system > Epilepsy or seizures > 8A60  Epilepsy due to structural or metabolic conditions or diseases

Cross-references:
- ICD-11: 8A60.7
- ICD-10: G40.2
- MeSH: C566903

References:
- Jin SH et al. Mesial temporal lobe epilepsy with hippocampal sclerosis is a network disorder with altered cortical hubs. Epilepsia 56:772-9 (2015) doi:10.1111/epi.12966
- Cersosimo R et al. Mesial temporal lobe epilepsy with hippocampal sclerosis: study of 42 children. Seizure 20:131-7 (2011) doi:10.1016/j.seizure.2010.11.002
- Yang T et al. Why mesial temporal lobe epilepsy with hippocampal sclerosis is progressive: uncontrolled inflammation drives disease progression? J Neurol Sci 296:1-6 (2010) doi:10.1016/j.jns.2010.06.002
- Tekturk P et al. The effect of transcranial direct current stimulation on seizure frequency of patients with mesial temporal lobe epilepsy with hippocampal sclerosis. Clin Neurol Neurosurg 149:27-32 (2016) doi:10.1016/j.clineuro.2016.07.014
